EC 5.5.1.1: Muconate cycloisomerase (BRENDA) (part 3 of 3)
Reaction: 2,5-dihydro-5-oxofuran-2-acetate = cis,cis-hexadienedioate

Protein in Pseudomonas sp. MT1: isoform CatB [Camara 2007]
Substrates and products in Pseudomonas sp. MT1: 2-chloro-cis,cis-muconate -> 5-chloromuconolactone + 2-chloromuconolactone [Camara 2007]; 2-methyl-cis,cis-muconate -> 2-methylmuconolactone [Camara 2007]; 3-Chloro-cis,cis-muconate -> 5-Chloromuconolactone [Camara 2007]; 3-methyl-cis,cis-muconate -> 4-methylmuconolactone [Camara 2007]; cis,cis-Muconate -> (+)-Muconolactone [Camara 2007]

Protein in Pseudomonas aeruginosa RW41: studied in [Blasco 2008]
Natural substrates and products in Pseudomonas aeruginosa RW41: cis,cis-muconate -> muconolactone (i.e. cis,cis-hexadienedioate or (2Z,4Z)-hexa-2,4-dienedioate, in vitro activity; product: i.e. (2,5-dihydro-5-oxofuran-2-yl)acetate) [Blasco 2008]; the enzyme is involved in degradation of 4-chlorobenzenesulfonic acid, 4CBSA, the major polar by-product of the chemical synthesis of 1,1,1-trichloro-2,2-bis-(4-chlorophenyl) ethane, DDT, overview, 4-chlorobenzenesulfonic acid catabolic pathway, overview [Blasco 2008]
Substrates and products in Pseudomonas aeruginosa RW41: 3-chloro-cis,cis-muconate -> 4-chloro-muconolactone (product: unstable) [Blasco 2008]; 3-chloro-cis,cis-muconate -> cis-dienelactone + protoanemonin + Cl- + H2O + CO2 (in vitro activity; product: product ratio is 76:24, protoanemonin is antibiotically active) [Blasco 2008]; cis,cis-muconate -> muconolactone [Blasco 2008]

Protein in Rhodococcus erythropolis AN-13: AN-13 [Murakami 1998a]
Natural substrates and products in Rhodococcus erythropolis AN-13: cis,cis-Muconate -> ? (catalyzes the second step of the beta-ketoadipate pathway) [Murakami 1998a]
Substrates and products in Rhodococcus erythropolis AN-13: 2-Methyl-cis,cis-muconate -> ? (at 6.1% of the activity relative to cis,cis-muconate) [Murakami 1998a]; 3-Methyl-cis,cis-muconate -> beta-Methylmuconolactone (at 5.6% of the activity relative to cis,cis-muconate) [Murakami 1998a]; cis,cis-Muconate -> (+)-Muconolactone [Murakami 1998a]

Protein in Rhodococcus opacus 1G: studied in [Shumkova 2009]
Substrates and products in Rhodococcus opacus 1G: 2-methylmuconate -> ? (27% activity compared to cis,cis-muconate) [Shumkova 2009]; 3-chloromuconate -> ? (9% activity compared to cis,cis-muconate) [Shumkova 2009]; 3-methylmuconate -> ? (26% activity compared to cis,cis-muconate) [Shumkova 2009]; cis,cis-muconate -> muconolactone (best substrate) [Shumkova 2009]

Protein in Caulobacter vibrioides: studied in [Chatterjee 1987]
Natural substrates and products in Caulobacter vibrioides: cis,cis-Muconate -> ? (inducible by benzoate) [Chatterjee 1987]
Substrates and products in Caulobacter vibrioides: cis,cis-Muconate -> (+)-Muconolactone [Chatterjee 1987]
Source tissue in Caulobacter vibrioides: culture condition:benzoate-grown cell [Chatterjee 1987]

Protein in Klebsiella pneumoniae: studied in [Jung 2015]
Natural substrates and products in Klebsiella pneumoniae: cis,cis-muconate -> muconolactone [Jung 2015]
Names used in Klebsiella pneumoniae: CatB [Jung 2015]; MCI [Jung 2015]

Substrates and products in Pseudomonas putida A.3.12. / ATCC 12633: cis,cis-Muconate -> (+)-Muconolactone [Ornston 1970]; cis,trans-Muconate -> ? [Ornston 1970]; no activity against 2-carboxy-cis,cis-muconate [Ornston 1970]

Protein in Delftia acidovorans CA28: CA28 [Hinteregger 1993]
Substrates and products in Delftia acidovorans CA28: 2-Methyl-cis,cis-muconate -> ? (at 80% of the activity relative to cis,cis-muconate) [Hinteregger 1993]; cis,cis-Muconate -> (+)-Muconolactone [Hinteregger 1993]

Protein in Burkholderia cepacia: studied in [Schlömann 1990]
Substrates and products in Burkholderia cepacia: 3-Fluoro-cis,cis-muconate -> (+)-4-Fluoromuconolactone [Schlömann 1990]; cis,cis-Muconate -> (+)-Muconolactone [Schlömann 1990]

Protein in Cupriavidus necator: basonym Alcaligenes eutrophus; 335; JMP134 [Schlömann 1990]
Substrates and products in Cupriavidus necator: 3-Fluoro-cis,cis-muconate -> (+)-4-Fluoromuconolactone [Schlömann 1990]; cis,cis-Muconate -> (+)-Muconolactone [Schlömann 1990]

Protein in Cupriavidus necator DSM 531: 335 [Schlömann 1990]
Substrates and products in Cupriavidus necator DSM 531: 3-Fluoro-cis,cis-muconate -> (+)-4-Fluoromuconolactone [Schlömann 1990]; cis,cis-Muconate -> (+)-Muconolactone [Schlömann 1990]

Protein in Cupriavidus necator JMP 134-1: JMP134 [Schlömann 1990]
Substrates and products in Cupriavidus necator JMP 134-1: 3-Fluoro-cis,cis-muconate -> (+)-4-Fluoromuconolactone [Schlömann 1990]; cis,cis-Muconate -> (+)-Muconolactone [Schlömann 1990]

Protein in Alcaligenes sp.: studied in [Oltmanns 1988]
Substrates and products in Alcaligenes sp.: cis,cis-Muconate -> (+)-Muconolactone [Oltmanns 1988]
Source tissue in Alcaligenes sp.: culture condition:1,4-dichlorobenzene-grown cell [Oltmanns 1988]

Protein in Frateuria sp. ANA-18: ANA-18 [Murakami 1998b]
Natural substrates and products in Frateuria sp. ANA-18: cis,cis-muconate -> muconolactone (different inducible production of MC I and MC II suggest that two catechol branches involved in the beta-ketoadipate pathway function in Frateuria sp. ANA-18) [Murakami 1998b]
Substrates and products in Frateuria sp. ANA-18: cis,cis-muconate -> muconolactone [Murakami 1998b]

Protein in Amycolatopsis sp.: studied in [Barton 2018]
Natural substrates and products in Amycolatopsis sp.: 2,5-dihydro-5-oxofuran-2-acetate -> cis,cis-hexadienedioate [Barton 2018]
Names used in Amycolatopsis sp.: CatB [Barton 2018]

Protein in Alcaligenes sp. R3: studied in [Oltmanns 1988]
Substrates and products in Alcaligenes sp. R3: cis,cis-Muconate -> (+)-Muconolactone [Oltmanns 1988]

Protein in Pseudomonas putida WR1323: WR1323 [Oltmanns 1988]
Substrates and products in Pseudomonas putida WR1323: cis,cis-Muconate -> (+)-Muconolactone [Oltmanns 1988]

Protein in Pseudomonas sp. RHO1: RHO1 [Oltmanns 1988]
Substrates and products in Pseudomonas sp. RHO1: cis,cis-Muconate -> (+)-Muconolactone [Oltmanns 1988]

Protein in Klebsiella pneumoniae KMK: studied in [Jung 2015]
Natural substrates and products in Klebsiella pneumoniae KMK: cis,cis-muconate -> muconolactone [Jung 2015]

References:
[Ornston 1970] Ornston, L.N. Conversion of catechol and protocatechuate to beta-ketoadipate (Pseudomonas putida) (1970), Methods Enzymol., 17A, 529-549.
[Murakami 1998a] Murakami, S.; Takemoto, J.; Takenaka, S.; Shinke, R.; Aoki, K. Purification and characterization of muconate cycloisomerase from aniline-assimilating Rhodococcus erythropolis (1998), J. Ferment. Bioeng., 85, 521-524.
[Hinteregger 1993] Hinteregger, C.; Ferschl, A.; Loidl, M.; Streichsbier, F. Metabolism of aniline and 3-chloroaniline in Pseudomonas acidovorans CA28: evidence of isofunctional muconate cycloisomerases (1993), J. Basic Microbiol., 33, 301-309.
[Schlömann 1990] Schlömann, M.; Fischer, P.; Schmidt, E.; Knackmuss, H.J. Enzymatic formation, stability, and spontaneous reactions of 4-fluoromuconolactone, a metabolite of the bacterial degradation of 4-fluorobenzoate (1990), J. Bacteriol., 172, 5119-5129.
[Chatterjee 1987] Chatterjee, D.K.; Bourquin, A.W. Metabolism of aromatic compounds by Caulobacter crescentus (1987), J. Bacteriol., 169, 1993-1996.
[Oltmanns 1988] Oltmanns, R.H.; Rast, H.G.; Reineke, W. Degradation of 1,4-dichlorobenzene by enriched and constructed bacteria (1988), Appl. Microbiol. Biotechnol., 28, 609-616.
[Murakami 1998b] Murakami, S.; Takemoto, J.; Takashima, A.; Shinke, R.; Aoki, K. Purification and characterization of two muconate cycloisomerase isoenzymes from aniline-assimilating Frateuria species ANA-18 (1998), Biosci. Biotechnol. Biochem., 62, 1129-1133.
[Camara 2007] Camara, B.; Bielecki, P.; Kaminski, F.; dos Santos, V.M.; Plumeier, I.; Nikodem, P.; Pieper, D.H. A gene cluster involved in degradation of substituted salicylates via ortho cleavage in Pseudomonas sp. strain MT1 encodes enzymes specifically adapted for transformation of 4-methylcatechol and 3-methylmuconate (2007), J. Bacteriol., 189, 1664-1674.
[Blasco 2008] Blasco, R.; Ramos, J.L.; Wittich, R.M. Pseudomonas aeruginosa strain RW41 mineralizes 4-chlorobenzenesulfonate, the major polar by-product from DDT manufacturing (2008), Environ. Microbiol., 10, 1591-1600.
[Shumkova 2009] Shumkova, E.; Solyanikova, I.; Plotnikova, E.; Golovleva, L. Phenol degradation by Rhodococcus opacus strain 1G (2009), Appl. Biochem. Microbiol., 45, 43-49.
[Jung 2015] Jung, H.M.; Jung, M.Y.; Oh, M.K. Metabolic engineering of Klebsiella pneumoniae for the production of cis,cis-muconic acid (2015), Appl. Microbiol. Biotechnol., 99, 5217-5225 .
[Barton 2018] Barton, N.; Horbal, L.; Starck, S.; Kohlstedt, M.; Luzhetskyy, A.; Wittmann, C. Enabling the valorization of guaiacol-based lignin Integrated chemical and biochemical production of cis,cis-muconic acid using metabolically engineered Amycolatopsis sp ATCC 39116 (2018), Metab. Eng., 45, 200-210 .